MNXR156125: Delta-3(Z)-Delta-2(E)-enoyl-CoA isomerase (18:4(3Z,6Z,9Z,12Z))

Reaction: (2E,6Z,9Z,12Z)-octadecatetraenoyl-CoA (MNXM1092635) = (3Z,6Z,9Z,12Z)-octadecatetraenoyl-CoA (MNXM1093490)
Not balanced or not checked.
Compounds:
- (2E,6Z,9Z,12Z)-octadecatetraenoyl-CoA (MNXM1092635; biggM:c6912odtte2coa)
- (3Z,6Z,9Z,12Z)-octadecatetraenoyl-CoA (MNXM1093490; biggM:od36912coa)

The same reaction in each source database:
- BiGG ECOAI184_3Z6Z9Z12Z_x (Delta-3(Z)-Delta-2(E)-enoyl-CoA isomerase (18:4(3Z,6Z,9Z,12Z))): (2E,6Z,9Z,12Z)-octadecatetraenoyl-CoA = (3Z,6Z,9Z,12Z)-octadecatetraenoyl-CoA
